Organism: Homo sapiens (Human)

Member: D-glucuronyl C5-epimerase, gene GLCE, UniProt O94923, EC 5.1.3.17
  [heparosan-N-sulfate](n) = [heparan-N-sulfate](n) [RHEA:20197] PMID:20118238, PMID:22528493, PMID:30872481
  Location: Golgi apparatus membrane; Single-pass type II membrane protein
  Evidence for the pathway: curator inference
Member: Bifunctional heparan sulfate N-deacetylase/N-sulfotransferase 2, gene NDST2, UniProt P52849, EC 3.5.1.-, 2.8.2.8
  alpha-D-glucosaminyl-[heparan sulfate](n) + 3'-phosphoadenylyl sulfate => N-sulfo-alpha-D-glucosaminyl-[heparan sulfate](n) + adenosine 3',5'-bisphosphate + 2 H(+) [RHEA:21980]
  N-acetyl-alpha-D-glucosaminyl-[heparan sulfate](n) + H2O => alpha-D-glucosaminyl-[heparan sulfate](n) + acetate [RHEA:70587] PMID:16343444
  Location: Golgi apparatus membrane; Single-pass type II membrane protein
  Function: Essential bifunctional enzyme that catalyzes both the N-deacetylation and the N-sulfation of glucosamine (GlcNAc) of the glycosaminoglycan in heparan sulfate (By similarity). Exhibits N-deacetylase activity (PubMed:16343444). Modifies the GlcNAc-GlcA disaccharide repeating sugar backbone to make N-sulfated heparosan, a prerequisite substrate for later modifications in heparin biosynthesis (By similarity). Plays a role in determining the extent and pattern of sulfation of heparan sulfate (By similarity). Required for the exosomal release of SDCBP, CD63 and syndecan (PubMed:22660413). Essential for the biosynthesis of sulfated heparin in mast cells, thereby enabling proper secretory granule formation and storage of mast-cell proteases (By similarity).
Member: Bifunctional heparan sulfate N-deacetylase/N-sulfotransferase 3, gene NDST3, UniProt O95803, EC 3.-.-.-, 2.8.2.8
  alpha-D-glucosaminyl-[heparan sulfate](n) + 3'-phosphoadenylyl sulfate = N-sulfo-alpha-D-glucosaminyl-[heparan sulfate](n) + adenosine 3',5'-bisphosphate + 2 H(+) [RHEA:21980] PMID:9915799
  Location: Golgi apparatus membrane; Single-pass type II membrane protein
  Function: Essential bifunctional enzyme that catalyzes both the N-deacetylation and the N-sulfation of glucosamine (GlcNAc) of the glycosaminoglycan in heparan sulfate. Modifies the GlcNAc-GlcA disaccharide repeating sugar backbone to make N-sulfated heparosan, a prerequisite substrate for later modifications in heparin biosynthesis. Has high deacetylase activity but low sulfotransferase activity.
  Evidence for the pathway: experimental (PMID:9915799)
Member: N-heparan sulfate sulfotransferase 4, gene NDST4, UniProt Q9H3R1, EC 2.8.2.8
  alpha-D-glucosaminyl-[heparan sulfate](n) + 3'-phosphoadenylyl sulfate = N-sulfo-alpha-D-glucosaminyl-[heparan sulfate](n) + adenosine 3',5'-bisphosphate + 2 H(+) [RHEA:21980] PMID:29158133
  Location: Golgi apparatus membrane; Single-pass type II membrane protein

Pathway: heparin biosynthesis (glycan metabolism) in Homo sapiens (Human).
